Olfr1175 (MGI:MGI:3031009)
Organism: Mus musculus
Type: Gene Ontology causal activity model

Annotated activities:
- Or5d45 acts causally upstream of or within sensory perception of smell [sequence alignment: PMID 14611657]
- Or5d45 acts causally upstream of or within G protein-coupled receptor signaling pathway [sequence alignment: PMID 14611657]
- Or5d45 has olfactory receptor activity [sequence alignment: PMID 14611657]
Other statements:
- Or5d45 (located in membrane) [sequence alignment: PMID 14611657]